Cyproterone Acetate
Vertebrata, Comparative Toxicogenomics Database, MeSH D017373

Cyproterone Acetate results in decreased activity of protein:
- AR (PMID 15964245)
